Reaction: 3-hydroxyoctanoyl-acp + NADP(+) = 3-oxooctanoyl-acp + NADPH
Not balanced or not checked.
Compounds:
- 3-hydroxyoctanoyl-acp (MNXM10033; seedM:cpd16857)
- NADP(+) (MNXM5; chebi:58349), C21H25N7O17P3, charge -3, SMILES NC(=O)C1=CC=C[N+]([C@@H]2O[C@H](COP(=O)([O-])OP(=O)([O-])OC[C@H]3O[C@@H](N4C=NC5=C4N=CN=C5N)[C@H](OP(=O)([O-])[O-])[C@@H]3O)[C@@H](O)[C@H]2O)=C1
- 3-oxooctanoyl-acp (MNXM728611; seedM:cpd11490)
- NADPH (MNXM738702; chebi:57783), C21H26N7O17P3, charge -4, SMILES NC(=O)C1=CN([C@@H]2O[C@H](COP(=O)([O-])OP(=O)([O-])OC[C@H]3O[C@@H](N4C=NC5=C4N=CN=C5N)[C@H](OP(=O)([O-])[O-])[C@@H]3O)[C@@H](O)[C@H]2O)C=CC1

The same reaction in each source database:
- ModelSEED: NADPH + H+ + 3-oxooctanoyl-acp = NADP + 3-hydroxyoctanoyl-acp

Names: 3-oxoacyl-[acyl-carrier-protein] reductase; FAS2_3_2; Mitochondrial 3-oxoacyl-[acyl-carrier-protein] reductase; OAR1_3

Source identifiers: ModelSEED rxn12940, ModelSEED rxn30171
MetaNetX MNXR137225
